golgi apparatus
Organism: Homo sapiens
Source: Ramilowski location, location

Members (911):
A4GALT, ABCB6, ABCG1, ABCG5, ABCG8, ABO, ACBD3, ACER3, ACP2, ACRV1, ACTB, ADAM10, ADAM12, ADAM19, ADAMTS1, AGAP2, AGRP, AKAP9, ALG6, ALS2, AMBN, AMBP, ANKEF1, ANKMY1, ANKRD13A, ANXA4, AP1AR, AP1B1, AP1G1, AP1G2, AP1M1, AP1M2, AP1S1, AP1S2, AP1S3, AP2A1, AP2A2, AP2B1, AP2M1, AP3B1, AP3B2, AP3D1, AP3M1, AP3M2, AP3S1, AP3S2, AP4B1, AP4E1, AP4M1, AP4S1
APAF1, APBA2, APBA3, APBB1, APC2, APH1A, APLP1, APOA1, APOB, APP, APPBP2, AQP2, AQP4, AQP7, ARAP1, ARCN1, ARF1, ARF3, ARF4, ARF5, ARF6, ARFGAP1, ARFGAP2, ARFGEF1, ARFGEF2, ARFIP1, ARFRP1, ARHGAP21, ARHGAP4, ARHGDIG, ARHGEF2, ARL1, ARL10, ARL13A, ARL13B, ARL15, ARL16, ARL17A, ARL4A, ARL4C, ARL4D, ARL5A, ARL5B, ARL5C, ARL8A, ARL8B, ARL9, ARSB, ARSD, ARSF
ARSH, ARSI, ARSK, ARSL, ARV1, ASAH2, ASAP2, ASGR2, ATF6, ATF6B, ATG9A, ATL1, ATP2C1, ATP6V0C, ATP6V1B1, ATP6V1E1, ATP7A, ATP7B, ATP9A, ATP9B, B3GALT1, B3GALT2, B3GALT6, B3GAT1, B3GAT3, B4GALNT1, B4GALNT2, B4GALNT3, B4GALNT4, B4GALT1, B4GALT2, B4GALT3, B4GALT4, B4GALT5, B4GALT6, B4GALT7, BACE1, BACE2, BCAP31, BCL3, BDNF, BECN1, BET1, BET1L, BICD1, BICD2, BIN3, BIRC6, BIRC7, BLZF1
BMP1, BPNT2, BST2, C1QBP, CA2, CABP1, CABP2, CABP7, CALCOCO2, CALN1, CALU, CALY, CAMK1G, CAMKMT, CAMLG, CANT1, CANX, CASP2, CAV2, CAVIN2, CBFA2T3, CBLN3, CBY1, CCDC91, CCL4, CCN2, CCNB2, CD14, CD1E, CD207, CD74, CDH1, CDK5, CDK5RAP2, CEL, CERKL, CERS1, CERT1, CGA, CH25H, CHAC1, CHIC2, CHID1, CHN2, CHPF, CHPF2, CHST11, CHST12, CHST13, CHST2
CHST4, CHST6, CHST9, CHSY1, CHSY3, CIMAP1A, CIMAP3, CKAP4, CLASP1, CLASP2, CLCC1, CLCN3, CLIC5, CLINT1, CLIP3, CLN3, CLN8, CLSTN1, CLSTN2, CLSTN3, CLTA, CLTB, CLTC, CLVS1, CLVS2, CNST, COG1, COG2, COG3, COG4, COG5, COG6, COG7, COG8, COL26A1, COPA, COPB1, COPB2, COPE, COPG1, COPG2, COPZ1, COPZ2, COQ6, COX7A2L, CP, CPD, CPQ, CREG1, CREG2
CSGALNACT1, CSGALNACT2, CSNK1D, CST9, CTRB1, CTSA, CTSD, CTSG, CTSS, CUL3, CUL7, CUX1, CYP2E1, CYTH1, CYTH2, DAOA, DBI, DCD, DDHD2, DENND4A, DENND4B, DENND4C, DENND5A, DNAJA1, DNASE1L2, DNM1L, DNMBP, DPM3, DPY30, DSE, DUOX2, DUSP26, DYM, DYNC1H1, DYNC2H1, DYNC2LI1, EBAG9, ECE1, EMID1, ENPP7, ENTPD4, EPN2, ERC1, ERGIC1, ERGIC2, ERGIC3, ESR1, ESYT1, EXOC5, EXT1
EXT2, F13B, F2RL1, F5, F9, FAIM2, FBXW8, FCGRT, FES, FGD1, FGD5, FGFR2, FGFRL1, FGG, FKRP, FKTN, FPR1, FTCD, FURIN, FUT1, FUT10, FUT11, FUT2, FUT3, FUT4, FUT5, FUT6, FUT7, FUT8, FUT9, FZD5, GABARAP, GABARAPL2, GAD1, GAK, GAL3ST1, GAL3ST2, GAL3ST3, GAL3ST4, GALNT1, GALNT11, GALNT2, GALNT3, GALNT4, GALNT6, GBF1, GCC1, GCC2, GCNT1, GCNT2
GDF15, GGA1, GGA2, GGA3, GIMAP1, GIMAP4, GIMAP5, GIMAP7, GIT2, GKAP1, GLG1, GLS, GNAL, GNAQ, GNAZ, GNPTG, GNS, GOLGA1, GOLGA2, GOLGA3, GOLGA4, GOLGA5, GOLGA6B, GOLGA7, GOLGA8A, GOLGA8B, GOLGB1, GOLIM4, GOLM1, GOLPH3, GOLPH3L, GOPC, GORAB, GORASP1, GORASP2, GOSR1, GOSR2, GPER1, GPR143, GPRC5C, GPS1, GRB14, GRID2, GRK4, GSAP, GUSB, HACE1, HAX1, HCK, HEATR5A
HEATR5B, HERC1, HERC2, HEXB, HIP1, HLA-A, HLA-DMA, HLA-DMB, HLA-DOB, HLA-DPA1, HLA-DPB1, HLA-DQA1, HLA-DQA2, HLA-DQB1, HLA-DQB2, HLA-DRA, HLA-DRB1, HLA-DRB5, HLA-G, HOOK3, HPSE, HRAS, HS3ST1, HS6ST3, HSPA4, HSPD1, HTT, ICA1, IDS, IFT20, IFT57, IGSF1, IL15, INHA, INPP5B, INPP5E, INPP5K, IQGAP1, ITGB1BP2, ITPR1, ITSN1, JAKMIP1, JAKMIP2, JAKMIP3, JCHAIN, KALRN, KBTBD8, KCMF1, KCNH2, KCNIP3
KCNJ2, KDELR1, KDELR2, KIF13A, KIF1C, KIF20A, KIF3C, KIF5A, KIFC3, KLC1, KLC2, KLK11, LAMP1, LAMP2, LAPTM4A, LARGE1, LCT, LDLR, LFNG, LGR5, LIMK1, LIPE, LLGL1, LMAN1, LMAN2, LMAN2L, LMTK2, LPCAT1, LRBA, LRP1, LRPAP1, LRPPRC, LTF, LYN, M6PR, MACF1, MADD, MAL, MAN1A1, MAN1A2, MAN1C1, MAN2A1, MANEA, MAP3K12, MAP4K2, MAP6D1, MARCHF1, MARCHF2, MARCHF4, MARCHF9
MBTPS1, MBTPS2, MCF2L, MCFD2, MEFV, MGAT1, MGAT2, MGAT3, MGAT4A, MGAT5, MIB1, MINK1, MLANA, MME, MOB4, MPHOSPH9, MPIG6B, MPPE1, MRC1, MSLN, MSMB, MSR1, MTA2, MTMR14, MUC16, MUC2, MYO18A, MYO6, MYOC, NAGPA, NAPA, NAPG, NASP, NAT8, NBEA, NBR1, NCS1, NCSTN, NDFIP1, NDFIP2, NDST1, NDST2, NDST3, NECAB3, NEDD9, NMNAT2, NOS3, NOSTRIN, NOTCH2, NOTCH3
NPEPPS, NRAS, NSDHL, NSF, NSFL1C, NTRK1, NUCB1, NUCB2, NUMB, OBSL1, OCRL, OLFM3, OPTN, OSBP, OSBPL2, OSBPL3, OTOR, P3H2, PACS1, PACS2, PAM, PARD6A, PCSK1N, PCSK7, PCSK9, PCYT1A, PDE4DIP, PDE9A, PEMT, PERP, PGF, PHETA1, PHETA2, PI4K2A, PI4K2B, PI4KA, PI4KB, PICALM, PICK1, PIK3C2A, PIK3C2G, PIP5K1A, PITPNM1, PJA2, PKDCC, PKMYT1, PKN3, PLA2G12A, PLA2G4C, PLA2G5
PLD1, PLD2, PLD3, PLEKHA3, PLEKHA8, PLK3, PLOD3, PLPP3, PMEL, POFUT2, PPIB, PRADC1, PRDX4, PRKACA, PRKAR2B, PRKCE, PRKD1, PRKD2, PRKD3, PRKG1, PRKN, PRL, PRNP, PRRC1, PSEN1, PSEN2, PSENEN, PSG1, PSKH1, PTGDS, PTGFRN, PTPN20, PXN, QSOX1, RAB10, RAB11A, RAB11B, RAB11FIP3, RAB14, RAB1A, RAB1B, RAB20, RAB22A, RAB24, RAB25, RAB29, RAB2A, RAB30, RAB31, RAB33B
RAB34, RAB36, RAB38, RAB39B, RAB3A, RAB43, RAB6A, RAB6B, RAB7B, RAB8A, RAB9A, RABAC1, RAMP1, RAPSN, RASGRP1, RASGRP3, RASIP1, RER1, RETREG1, RGL4, RGS19, RHBDD2, RHOB, RHOBTB3, RHOQ, RIDA, RND2, RND3, RNF122, RNF128, RNF144B, RNPEP, RPGR, RRAGD, RSAD2, RSC1A1, RTN3, SACM1L, SAR1B, SCAMP1, SCAMP2, SCAMP3, SCAMP5, SCAP, SCARA3, SCFD1, SCG2, SCG3, SCLT1, SCOC
SCYL1, SCYL2, SCYL3, SDCBP, SDF4, SEC14L3, SEC14L4, SEC22A, SEC22B, SEC23B, SEC23IP, SEC31A, SEC61A1, SEC61A2, SEC61G, SECTM1, SELENBP1, SFTPB, SGMS1, SGSH, SGSM1, SGSM2, SH3KBP1, SH3RF1, SI, SLC2A1, SLC2A13, SLC30A5, SLC30A6, SLC30A7, SLC31A1, SLC33A1, SLC35A1, SLC35A2, SLC35A3, SLC35B2, SLC35C1, SLC35D2, SLC39A1, SLC4A1, SLC4A2, SLC50A1, SLC6A4, SLC9A7, SLC9A8, SMPD3, SMPD4, SNAP23, SNAP29, SNAPIN
SNX1, SNX6, SNX9, SORL1, SORT1, SPAST, SPATA16, SPG21, SPIRE1, SPTBN2, SQSTM1, SREBF2, SRGN, SSPN, ST3GAL1, ST3GAL2, ST3GAL3, ST3GAL4, ST3GAL5, ST6GAL1, ST6GAL2, ST6GALNAC1, ST8SIA1, ST8SIA2, ST8SIA3, ST8SIA4, STEAP2, STIP1, STK16, STK25, STMN2, STMN3, STMN4, STX10, STX11, STX16, STX18, STX5, STX6, STX8, SULF1, SULF2, SYNDIG1L, SYNE1, SYNRG, SYPL1, SYT13, TAPBP, TBC1D12, TBC1D14
TBC1D22A, TBC1D22B, TBC1D3B, TBC1D3C, TBCK, TGOLN2, TICAM2, TLR4, TMCO1, TMED1, TMED10, TMED2, TMED3, TMED5, TMED7, TMED9, TMEM132A, TMEM165, TMF1, TNFRSF17, TNFRSF1A, TNFSF13, TNKS, TNKS2, TOM1, TOM1L1, TOM1L2, TPST1, TPST2, TPTE, TPTE2, TRADD, TRAPPC1, TRAPPC10, TRAPPC11, TRAPPC2, TRAPPC2L, TRAPPC3, TRAPPC3L, TRAPPC4, TRAPPC5, TRAPPC6A, TRAPPC6B, TRAPPC8, TRAPPC9, TRHR, TRIM23, TRIP10, TRIP11, TRPM4
TSC2, TSG101, TSHR, TXNDC12, TXNDC5, TXNDC8, TYR, TYRP1, UBIAD1, UBXN2B, UGCG, ULK1, UNC13B, USO1, USP32, USP33, USP6NL, UXS1, VAMP2, VAMP4, VAMP5, VAMP7, VAMP8, VCP, VCPIP1, VHL, VIM, VMP1, VOPP1, VPS29, VPS33A, VPS35, VPS45, VPS50, VPS51, VPS52, VPS53, VPS54, VPS8, VTI1B, VWF, WDR44, WHAMM, WIPI1, WWOX, XYLT2, YIF1A, YIPF3, YIPF4, YIPF5
YKT6, YWHAE, YWHAG, ZDHHC17, ZDHHC3, ZDHHC7, ZFPL1, ZFYVE1, ZG16, ZMPSTE24, ZZEF1